Pathway figure: Molecular Pathways: Linking Tumor Microenvironment to Epithelial–Mesenchymal Transition in Metastasis
Paper: Molecular Pathways: Linking Tumor Microenvironment to Epithelial–Mesenchymal Transition in Metastasis. Hae-Yun Jung, et al. Clin Cancer Res. ;21(5):962-968. PMC4320988, F1
Text mining of the figure suggests these Homo sapiens genes: IL6, IL6R, CD44, JAK1, JAK2, DDR2, SMAD3, STAT3, TWIST1, SMAD4, LOX, ZEB2, ZEB1

Caption: Transforming growth factor-β (TGFβ) regulates up-regulation of TWIST1, SNAIL1, and SNAIL2 via the SMAD signaling pathway. Drugs that inhibit TGFβ are AP 12009, GC1008, LY573636, which are in clinical trial for advanced solid tumors. Tumor necrosis factors-α (TNFα) activates NFκB to induce TWIST1, SNAIL2, and ZEB1/2 expression and TNFα/NFκB activation also increases SNAIL1 protein stability. Therapeutic approaches to inhibit TGFβ signaling include TNFα antagonist (infliximab and etanercept) and NFkB inhibitor (bortezomib), all of which have been assessed in phase II clinical trial for several cancer types. Interleukin-6 (IL6) induces TWIST1 and SNAIL1 expression via JAK/STAT3 signaling and increases TWIST1 stability through CK2-dependent phosphorylation. An IL6 ligand-blocking antibody, CNTO 328, has been tested in phase I/II clinical trials with metastatic renal cell carcinoma. Hypoxia inducible factor-1α (HIF1α) induces TWIST1 and SNAIL1 expression and HIF1α either alone or in cooperation with TGFβ promotes SNAIL1 nuclear localization to stabilize SNAIL. Agents to inhibit HIF1α include EZN-2698, PX-478, and topotecan. Topotecan has been tested in phase I/II clinical trials in combination with conventional chemotherapy and EZN-2698 and PX-478 are currently being tested in phase I clinical trial. Collagen I can promote SNAIL1 stability through binding to its receptor DDR2 and activating SRC/ERK2 pathway. Hyaluronan (HA) binding to CD44 induces nuclear translocation of CD44 to directly induce Lysyl-Oxidase (LOX) expression, which in turn increases TWIST1 expression.
